iECIAI39_1322: Glycerophospholipid Metabolism (part 1 of 2)
Organism: Escherichia coli IAI39
225 reactions and 23 genes.

- Dodecanoyl-ACP (n-C12:0ACP) + H+ + Phosphate => Acyl carrier protein + Dodecanoly-phosphate (n-C12:0) in the cytosol. Acyl-(acyl carrier protein):phosphate acyltransferase (C12:0), encoded by acpP [ECIAI39_2067] and plsX [ECIAI39_2071]. MetaNetX MNXR95395.
- Dodecanoly-phosphate (n-C12:0) + H2O => Dodecanoate (n-C12:0) + 2 H+ + Phosphate in the cytosol. Acylphosphatase (C12:0), encoded by yccX [ECIAI39_2177]. MetaNetX MNXR95876.
- 2-Acyl-sn-glycero-3-phosphoethanolamine (n-C12:0) + ATP + Dodecanoate (n-C12:0) => AMP + Phosphatidylethanolamine (didodecanoyl, n-C12:0) + Diphosphate in the cytosol. 2-acyl-glycerophospho-ethanolamine acyltransferase (n-C12:0), encoded by aas [ECIAI39_3256]. MetaNetX MNXR94757.
- 2-Acyl-sn-glycero-3-phosphoglycerol (n-C12:0) + ATP + Dodecanoate (n-C12:0) => AMP + Phosphatidylglycerol (didodecanoyl, n-C12:0) + Diphosphate in the cytosol. 2-acyl-glycerophospho-glycerol acyltransferase (n-C12:0), encoded by aas [ECIAI39_3256]. MetaNetX MNXR94771.
- 2-Acyl-sn-glycero-3-phosphoethanolamine (n-C12:0) + Phosphatidylglycerol (didodecanoyl, n-C12:0) => Acyl phosphatidylglycerol (n-C12:0) + Sn-Glycero-3-phosphoethanolamine in the cytosol. Lysophospholipase L2 (acyltransferase, 2-acyl-glycerophosphoethanolamine, n-C12:0), encoded by pldB [ECIAI39_3184]. MetaNetX MNXR101169.
- Sn-Glycero-3-phosphoethanolamine + H2O => Ethanolamine + Glycerol 3-phosphate + H+ in the cytosol. Glycerophosphodiester phosphodiesterase (Glycerophosphoethanolamine) (EC 3.1.4.46, 3.1.4.2), encoded by ugpQ [ECIAI39_3929]. Rhea 29320, 29322; KEGG R01470; MetaNetX MNXR100411.
- Glycerol 3-phosphate + Octadecanoyl-phosphate (n-C18:1) => 1-octadec-11-enoyl-sn-glycerol 3-phosphate + H+ + Phosphate in the cytosol. Acyl-phosphate:glycerol-3-phosphate acyltransferase (C18:1), encoded by plsY [ECIAI39_3555]. MetaNetX MNXR95875.
- 1-octadec-11-enoyl-sn-glycerol 3-phosphate + Cis-octadec-11-enoyl-[acyl-carrier protein] (n-C18:1) => Acyl carrier protein + 1,2-dioctadec-11-enoyl-sn-glycerol 3-phosphate in the cytosol. 1-octadec-7-enoyl-sn-glycerol 3-phosphate O-acyltransferase (n-C18:1) (EC 2.3.1.51), encoded by plsC [ECIAI39_3511]. MetaNetX MNXR95567.
- CTP + H+ + 1,2-dioctadec-11-enoyl-sn-glycerol 3-phosphate => CDP-1,2-dioctadec-11-enoylglycerol + Diphosphate in the cytosol. CDP-diacylglycerol synthetase (n-C18:1) (EC 2.7.7.41), encoded by cdsA [ECIAI39_0178]. MetaNetX MNXR97161.
- CDP-1,2-dioctadec-11-enoylglycerol + H2O => CMP + 2 H+ + 1,2-dioctadec-11-enoyl-sn-glycerol 3-phosphate in the cytosol. CDP-Diacylglycerol pyrophostatase (n-C18:1) (EC 3.6.1.26), encoded by cdh [ECIAI39_3078]. MetaNetX MNXR96507.
- H2O + 1,2-dioctadec-11-enoyl-sn-glycerol 3-phosphate => 1,2-Diacyl-sn-glycerol (dioctadec-11-enoyl, n-C18:1) + Phosphate in the cytosol. Phosphatidate phosphatase (n-C18:1), encoded by pgpB [ECIAI39_1619]. MetaNetX MNXR102356.
- 1,2-Diacyl-sn-glycerol (dioctadec-11-enoyl, n-C18:1) + ATP => ADP + H+ + 1,2-dioctadec-11-enoyl-sn-glycerol 3-phosphate in the cytosol. Diacylglycerol kinase (n-C18:1), encoded by dgkA [ECIAI39_4463]. MetaNetX MNXR97100.
- CDP-1,2-dioctadec-11-enoylglycerol + Glycerol 3-phosphate => CMP + H+ + Phosphatidylglycerophosphate (dioctadec-11-enoyl, n-C18:1) in the cytosol. Phosphatidylglycerol synthase (n-C18:1) (EC 2.7.8.5), encoded by pgsA [ECIAI39_1143]. MetaNetX MNXR102596.
- H2O + Phosphatidylglycerophosphate (dioctadec-11-enoyl, n-C18:1) => Phosphatidylglycerol (dioctadec-11-enoyl, n-C18:1) + Phosphate in the cytosol. Phosphatidylglycerol phosphate phosphatase (n-C18:1) (EC 3.1.3.27), encoded by pgpB [ECIAI39_1619] or pgpA [ECIAI39_0258]. MetaNetX MNXR102567.
- 2 S-Adenosyl-L-methionine + Phosphatidylglycerol (dioctadec-11-enoyl, n-C18:1) => 2 S-Adenosyl-L-homocysteine + Cyclopropane phosphatidylglycerol (dioctadec-11,12-cyclo-anoyl, n-C18:0 cyclo) + 2 H+ in the cytosol. Cyclopropane fatty acid synthase (Phosphatidylglycerol, n-C18:0) (EC 2.1.1.79), encoded by cfa [ECIAI39_1395]. MetaNetX MNXR96655.
- 2-Acyl-sn-glycero-3-phosphoethanolamine (n-C18:1) + Phosphatidylglycerol (dioctadec-11-enoyl, n-C18:1) => Acyl phosphatidylglycerol (n-C18:1) + Sn-Glycero-3-phosphoethanolamine in the cytosol. Lysophospholipase L2 (acyltransferase, 2-acyl-glycerophosphoethanolamine, n-C18:1), encoded by pldB [ECIAI39_3184]. MetaNetX MNXR101175.
- 2-Acyl-sn-glycero-3-phosphoglycerol (n-C18:1) + Phosphatidylglycerol (dioctadec-11-enoyl, n-C18:1) => Acyl phosphatidylglycerol (n-C18:1) + Glycerophosphoglycerol in the cytosol. Lysophospholipase L2 (acyltransferase, 2-acyl-glycerophosphoglycerol, n-C18:1), encoded by pldB [ECIAI39_3184]. MetaNetX MNXR101182.
- Glycerophosphoglycerol + H2O => Glycerol 3-phosphate + Glycerol + H+ in the cytosol. Glycerophosphodiester phosphodiesterase (Glycerophosphoglycerol) (EC 3.1.4.46), encoded by ugpQ [ECIAI39_3929]. MetaNetX MNXR100413.
- Dodecanoly-phosphate (n-C12:0) + Glycerol 3-phosphate => 1-dodecanoyl-sn-glycerol 3-phosphate + H+ + Phosphate in the cytosol. Acyl-phosphate:glycerol-3-phosphate acyltransferase (C12:0), encoded by plsY [ECIAI39_3555]. MetaNetX MNXR95869.
- 1-dodecanoyl-sn-glycerol 3-phosphate + Dodecanoyl-ACP (n-C12:0ACP) => Acyl carrier protein + 1,2-didodecanoyl-sn-glycerol 3-phosphate in the cytosol. 1-tetradecanoyl-sn-glycerol 3-phosphate O-acyltransferase (n-C12:0) (EC 2.3.1.51), encoded by plsC [ECIAI39_3511]. MetaNetX MNXR95558.
- CTP + H+ + 1,2-didodecanoyl-sn-glycerol 3-phosphate => CDP-1,2-didodecanoylglycerol + Diphosphate in the cytosol. CDP-diacylglycerol synthetase (n-C12:0) (EC 2.7.7.41), encoded by cdsA [ECIAI39_0178]. MetaNetX MNXR97154.
- CDP-1,2-didodecanoylglycerol + H2O => CMP + 2 H+ + 1,2-didodecanoyl-sn-glycerol 3-phosphate in the cytosol. CDP-Diacylglycerol pyrophostatase (n-C12:0) (EC 3.6.1.26), encoded by cdh [ECIAI39_3078]. MetaNetX MNXR96500.
- H2O + 1,2-didodecanoyl-sn-glycerol 3-phosphate => 1,2-Diacyl-sn-glycerol (didodecanoyl, n-C12:0) + Phosphate in the cytosol. Phosphatidate phosphatase (n-C12:0), encoded by pgpB [ECIAI39_1619]. MetaNetX MNXR102347.
- 1,2-Diacyl-sn-glycerol (didodecanoyl, n-C12:0) + ATP => ADP + H+ + 1,2-didodecanoyl-sn-glycerol 3-phosphate in the cytosol. Diacylglycerol kinase (n-C12:0), encoded by dgkA [ECIAI39_4463]. MetaNetX MNXR97091.
- CDP-1,2-didodecanoylglycerol + Glycerol 3-phosphate => CMP + H+ + Phosphatidylglycerophosphate (didodecanoyl, n-C12:0) in the cytosol. Phosphatidylglycerol synthase (n-C12:0) (EC 2.7.8.5), encoded by pgsA [ECIAI39_1143]. MetaNetX MNXR102589.
- H2O + Phosphatidylglycerophosphate (didodecanoyl, n-C12:0) => Phosphatidylglycerol (didodecanoyl, n-C12:0) + Phosphate in the cytosol. Phosphatidylglycerol phosphate phosphatase (n-C14:0) (EC 3.1.3.27), encoded by pgpB [ECIAI39_1619] or pgpA [ECIAI39_0258]. MetaNetX MNXR102560.
- 2-Acyl-sn-glycero-3-phosphoglycerol (n-C12:0) + Phosphatidylglycerol (didodecanoyl, n-C12:0) => Acyl phosphatidylglycerol (n-C12:0) + Glycerophosphoglycerol in the cytosol. Lysophospholipase L2 (acyltransferase, 2-acyl-glycerophosphoglycerol, n-C12:0), encoded by pldB [ECIAI39_3184]. MetaNetX MNXR101176.
- CDP-1,2-didodecanoylglycerol + L-Serine => CMP + H+ + Phosphatidylserine (didodecanoyl, n-C12:0) in the cytosol. Phosphatidylserine syntase (n-C12:0) (EC 2.7.8.8), encoded by pssA [ECIAI39_2793]. MetaNetX MNXR103266.
- H+ + Phosphatidylserine (didodecanoyl, n-C12:0) => CO2 + Phosphatidylethanolamine (didodecanoyl, n-C12:0) in the cytosol. Phosphatidylserine decarboxylase (n-C12:0) (EC 4.1.1.65), encoded by psd [ECIAI39_4625]. MetaNetX MNXR103229.
- Glycerol 3-phosphate + Tetradecanoyl-phosphate (n-C14:0) => 1-tetradecanoyl-sn-glycerol 3-phosphate + H+ + Phosphate in the cytosol. Acyl-phosphate:glycerol-3-phosphate acyltransferase (C14:0), encoded by plsY [ECIAI39_3555]. MetaNetX MNXR95870.
- 1-tetradecanoyl-sn-glycerol 3-phosphate + Myristoyl-ACP (n-C14:0ACP) => Acyl carrier protein + 1,2-ditetradecanoyl-sn-glycerol 3-phosphate in the cytosol. 1-tetradecanoyl-sn-glycerol 3-phosphate O-acyltransferase (n-C14:0) (EC 2.3.1.51), encoded by plsC [ECIAI39_3511]. MetaNetX MNXR95559.
- CTP + H+ + 1,2-ditetradecanoyl-sn-glycerol 3-phosphate => CDP-1,2-ditetradecanoylglycerol + Diphosphate in the cytosol. CDP-diacylglycerol synthetase (n-C14:0) (EC 2.7.7.41), encoded by cdsA [ECIAI39_0178]. MetaNetX MNXR97155.
- CDP-1,2-ditetradecanoylglycerol + H2O => CMP + 2 H+ + 1,2-ditetradecanoyl-sn-glycerol 3-phosphate in the cytosol. CDP-Diacylglycerol pyrophostatase (n-C14:0) (EC 3.6.1.26), encoded by cdh [ECIAI39_3078]. MetaNetX MNXR96501.
- H2O + 1,2-ditetradecanoyl-sn-glycerol 3-phosphate => 1,2-Diacyl-sn-glycerol (ditetradecanoyl, n-C14:0) + Phosphate in the cytosol. Phosphatidate phosphatase (n-C14:0), encoded by pgpB [ECIAI39_1619]. MetaNetX MNXR102348.
- 1,2-Diacyl-sn-glycerol (ditetradecanoyl, n-C14:0) + ATP => ADP + H+ + 1,2-ditetradecanoyl-sn-glycerol 3-phosphate in the cytosol. Diacylglycerol kinase (n-C14:0), encoded by dgkA [ECIAI39_4463]. MetaNetX MNXR97092.
- CDP-1,2-ditetradecanoylglycerol + Glycerol 3-phosphate => CMP + H+ + Phosphatidylglycerophosphate (ditetradecanoyl, n-C14:0) in the cytosol. Phosphatidylglycerol synthase (n-C14:0), encoded by pgsA [ECIAI39_1143]. MetaNetX MNXR102590.
- H2O + Phosphatidylglycerophosphate (ditetradecanoyl, n-C14:0) => Phosphatidylglycerol (ditetradecanoyl, n-C14:0) + Phosphate in the cytosol. Phosphatidylglycerol phosphate phosphatase (n-C14:0), encoded by pgpB [ECIAI39_1619] or pgpA [ECIAI39_0258]. MetaNetX MNXR102561.
- 2-Acyl-sn-glycero-3-phosphoethanolamine (n-C14:0) + Phosphatidylglycerol (ditetradecanoyl, n-C14:0) => Acyl phosphatidylglycerol (n-C14:0) + Sn-Glycero-3-phosphoethanolamine in the cytosol. Lysophospholipase L2 (acyltransferase, 2-acyl-glycerophosphoethanolamine, n-C14:0), encoded by pldB [ECIAI39_3184]. MetaNetX MNXR101170.
- 2-Acyl-sn-glycero-3-phosphoglycerol (n-C14:0) + Phosphatidylglycerol (ditetradecanoyl, n-C14:0) => Acyl phosphatidylglycerol (n-C14:0) + Glycerophosphoglycerol in the cytosol. Lysophospholipase L2 (acyltransferase, 2-acyl-glycerophosphoglycerol, n-C14:0), encoded by pldB [ECIAI39_3184]. MetaNetX MNXR101177.
- CDP-1,2-ditetradecanoylglycerol + L-Serine => CMP + H+ + Phosphatidylserine (ditetradecanoyl, n-C14:0) in the cytosol. Phosphatidylserine syntase (n-C14:0), encoded by pssA [ECIAI39_2793]. MetaNetX MNXR103267.
- H+ + Phosphatidylserine (ditetradecanoyl, n-C14:0) => CO2 + Phosphatidylethanolamine (ditetradecanoyl, n-C14:0) in the cytosol. Phosphatidylserine decarboxylase (n-C14:0), encoded by psd [ECIAI39_4625]. MetaNetX MNXR103230.
- Glycerol 3-phosphate + Tetradecanoyl-phosphate (n-C14:1) => 1-tetradec-7-enoyl-sn-glycerol 3-phosphate + H+ + Phosphate in the cytosol. Acyl-phosphate:glycerol-3-phosphate acyltransferase (C14:1), encoded by plsY [ECIAI39_3555]. MetaNetX MNXR95871.
- 1-tetradec-7-enoyl-sn-glycerol 3-phosphate + Cis-tetradec-7-enoyl-[acyl-carrier protein] (n-C14:1) => Acyl carrier protein + 1,2-ditetradec-7-enoyl-sn-glycerol 3-phosphate in the cytosol. 1-tetradec-7-enoyl-sn-glycerol 3-phosphate O-acyltransferase (n-C14:1) (EC 2.3.1.51), encoded by plsC [ECIAI39_3511]. MetaNetX MNXR95560.
- CTP + H+ + 1,2-ditetradec-7-enoyl-sn-glycerol 3-phosphate => CDP-1,2-ditetradec-7-enoylglycerol + Diphosphate in the cytosol. CDP-diacylglycerol synthetase (n-C14:1) (EC 2.7.7.41), encoded by cdsA [ECIAI39_0178]. MetaNetX MNXR97156.
- CDP-1,2-ditetradec-7-enoylglycerol + H2O => CMP + 2 H+ + 1,2-ditetradec-7-enoyl-sn-glycerol 3-phosphate in the cytosol. CDP-Diacylglycerol pyrophostatase (n-C14:1) (EC 3.6.1.26), encoded by cdh [ECIAI39_3078]. MetaNetX MNXR96502.
- H2O + 1,2-ditetradec-7-enoyl-sn-glycerol 3-phosphate => 1,2-Diacyl-sn-glycerol (ditetradec-7-enoyl, n-C14:1) + Phosphate in the cytosol. Phosphatidate phosphatase (n-C14:1), encoded by pgpB [ECIAI39_1619]. MetaNetX MNXR102349.
- 1,2-Diacyl-sn-glycerol (ditetradec-7-enoyl, n-C14:1) + ATP => ADP + H+ + 1,2-ditetradec-7-enoyl-sn-glycerol 3-phosphate in the cytosol. Diacylglycerol kinase (n-C14:1), encoded by dgkA [ECIAI39_4463]. MetaNetX MNXR97093.
- CDP-1,2-ditetradec-7-enoylglycerol + Glycerol 3-phosphate => CMP + H+ + Phosphatidylglycerophosphate (ditetradec-7-enoyl, n-C14:1) in the cytosol. Phosphatidylglycerol synthase (n-C14:1), encoded by pgsA [ECIAI39_1143]. MetaNetX MNXR102591.
- H2O + Phosphatidylglycerophosphate (ditetradec-7-enoyl, n-C14:1) => Phosphatidylglycerol (ditetradec-7-enoyl, n-C14:1) + Phosphate in the cytosol. Phosphatidylglycerol phosphate phosphatase (n-C14:1), encoded by pgpB [ECIAI39_1619] or pgpA [ECIAI39_0258]. MetaNetX MNXR102562.
- 2-Acyl-sn-glycero-3-phosphoethanolamine (n-C14:1) + Phosphatidylglycerol (ditetradec-7-enoyl, n-C14:1) => Acyl phosphatidylglycerol (n-C14:1) + Sn-Glycero-3-phosphoethanolamine in the cytosol. Lysophospholipase L2 (acyltransferase, 2-acyl-glycerophosphoethanolamine, n-C14:1), encoded by pldB [ECIAI39_3184]. MetaNetX MNXR101171.
- 2-Acyl-sn-glycero-3-phosphoglycerol (n-C14:1) + Phosphatidylglycerol (ditetradec-7-enoyl, n-C14:1) => Acyl phosphatidylglycerol (n-C14:1) + Glycerophosphoglycerol in the cytosol. Lysophospholipase L2 (acyltransferase, 2-acyl-glycerophosphoglycerol, n-C14:1), encoded by pldB [ECIAI39_3184]. MetaNetX MNXR101178.
- CDP-1,2-ditetradec-7-enoylglycerol + L-Serine => CMP + H+ + Phosphatidylserine (ditetradec-7-enoyl, n-C14:1) in the cytosol. Phosphatidylserine syntase (n-C14:1), encoded by pssA [ECIAI39_2793]. MetaNetX MNXR103268.
- H+ + Phosphatidylserine (ditetradec-7-enoyl, n-C14:1) => CO2 + Phosphatidylethanolamine (ditetradec-7-enoyl, n-C14:1) in the cytosol. Phosphatidylserine decarboxylase (n-C14:1), encoded by psd [ECIAI39_4625]. MetaNetX MNXR103231.
- Glycerol 3-phosphate + Hexadecanoyl-phosphate (n-C16:0) => 1-hexadecanoyl-sn-glycerol 3-phosphate + H+ + Phosphate in the cytosol. Acyl-phosphate:glycerol-3-phosphate acyltransferase (C16:0), encoded by plsY [ECIAI39_3555]. MetaNetX MNXR95872.
- 1-hexadecanoyl-sn-glycerol 3-phosphate + Palmitoyl-ACP (n-C16:0ACP) => Acyl carrier protein + 1,2-dihexadecanoyl-sn-glycerol 3-phosphate in the cytosol. 1-hexadecanoyl-sn-glycerol 3-phosphate O-acyltransferase (n-C16:0) (EC 2.3.1.51), encoded by plsC [ECIAI39_3511]. MetaNetX MNXR95561.
- CTP + H+ + 1,2-dihexadecanoyl-sn-glycerol 3-phosphate => CDP-1,2-dihexadecanoylglycerol + Diphosphate in the cytosol. CDP-diacylglycerol synthetase (n-C16:0) (EC 2.7.7.41), encoded by cdsA [ECIAI39_0178]. MetaNetX MNXR97157.
- CDP-1,2-dihexadecanoylglycerol + H2O => CMP + 2 H+ + 1,2-dihexadecanoyl-sn-glycerol 3-phosphate in the cytosol. CDP-Diacylglycerol pyrophostatase (n-C16:0) (EC 3.6.1.26), encoded by cdh [ECIAI39_3078]. MetaNetX MNXR96503.
- H2O + 1,2-dihexadecanoyl-sn-glycerol 3-phosphate => 1,2-Diacyl-sn-glycerol (dihexadecanoyl, n-C16:0) + Phosphate in the cytosol. Phosphatidate phosphatase (n-C16:0) (EC 3.1.3.4), encoded by pgpB [ECIAI39_1619]. MetaNetX MNXR102350.
- 1,2-Diacyl-sn-glycerol (dihexadecanoyl, n-C16:0) + ATP => ADP + H+ + 1,2-dihexadecanoyl-sn-glycerol 3-phosphate in the cytosol. Diacylglycerol kinase (n-C16:0) (EC 2.7.1.107), encoded by dgkA [ECIAI39_4463]. MetaNetX MNXR97094.
- CDP-1,2-dihexadecanoylglycerol + Glycerol 3-phosphate => CMP + H+ + Phosphatidylglycerophosphate (dihexadecanoyl, n-C16:0) in the cytosol. Phosphatidylglycerol synthase (n-C16:0) (EC 2.7.8.5), encoded by pgsA [ECIAI39_1143]. MetaNetX MNXR102592.
- H2O + Phosphatidylglycerophosphate (dihexadecanoyl, n-C16:0) => Phosphatidylglycerol (dihexadecanoyl, n-C16:0) + Phosphate in the cytosol. Phosphatidylglycerol phosphate phosphatase (n-C16:0) (EC 3.1.3.27), encoded by pgpA [ECIAI39_0258] or pgpB [ECIAI39_1619]. MetaNetX MNXR102563.
- 2-Acyl-sn-glycero-3-phosphoethanolamine (n-C16:0) + Phosphatidylglycerol (dihexadecanoyl, n-C16:0) => Acyl phosphatidylglycerol (n-C16:0) + Sn-Glycero-3-phosphoethanolamine in the cytosol. Lysophospholipase L2 (acyltransferase, 2-acyl-glycerophosphoethanolamine, n-C16:0), encoded by pldB [ECIAI39_3184]. MetaNetX MNXR101172.
- 2-Acyl-sn-glycero-3-phosphoglycerol (n-C16:0) + Phosphatidylglycerol (dihexadecanoyl, n-C16:0) => Acyl phosphatidylglycerol (n-C16:0) + Glycerophosphoglycerol in the cytosol. Lysophospholipase L2 (acyltransferase, 2-acyl-glycerophosphoglycerol, n-C16:0), encoded by pldB [ECIAI39_3184]. MetaNetX MNXR101179.
- CDP-1,2-dihexadecanoylglycerol + L-Serine => CMP + H+ + Phosphatidylserine (dihexadecanoyl, n-C16:0) in the cytosol. Phosphatidylserine syntase (n-C16:0) (EC 2.7.8.8), encoded by pssA [ECIAI39_2793]. MetaNetX MNXR103269.
- H+ + Phosphatidylserine (dihexadecanoyl, n-C16:0) => CO2 + Phosphatidylethanolamine (dihexadecanoyl, n-C16:0) in the cytosol. Phosphatidylserine decarboxylase (n-C16:0) (EC 4.1.1.65), encoded by psd [ECIAI39_4625]. MetaNetX MNXR103232.
- Glycerol 3-phosphate + Hexadecanoyl-phosphate (n-C16:1) => 1-hexadec-9-enoyl-sn-glycerol 3-phosphate + H+ + Phosphate in the cytosol. Acyl-phosphate:glycerol-3-phosphate acyltransferase (C16:1), encoded by plsY [ECIAI39_3555]. MetaNetX MNXR95873.
- 1-hexadec-9-enoyl-sn-glycerol 3-phosphate + Cis-hexadec-9-enoyl-[acyl-carrier protein] (n-C16:1) => Acyl carrier protein + 1,2-dihexadec-9-enoyl-sn-glycerol 3-phosphate in the cytosol. 1-hexadec-7-enoyl-sn-glycerol 3-phosphate O-acyltransferase (n-C16:1) (EC 2.3.1.51), encoded by plsC [ECIAI39_3511]. MetaNetX MNXR95564.
- CTP + H+ + 1,2-dihexadec-9-enoyl-sn-glycerol 3-phosphate => CDP-1,2-dihexadec-9-enoylglycerol + Diphosphate in the cytosol. CDP-diacylglycerol synthetase (n-C16:1) (EC 2.7.7.41), encoded by cdsA [ECIAI39_0178]. MetaNetX MNXR97159.
- CDP-1,2-dihexadec-9-enoylglycerol + H2O => CMP + 2 H+ + 1,2-dihexadec-9-enoyl-sn-glycerol 3-phosphate in the cytosol. CDP-Diacylglycerol pyrophostatase (n-C16:1) (EC 3.6.1.26), encoded by cdh [ECIAI39_3078]. MetaNetX MNXR96505.
- H2O + 1,2-dihexadec-9-enoyl-sn-glycerol 3-phosphate => 1,2-Diacyl-sn-glycerol (dihexadec-9-enoyl, n-C16:1) + Phosphate in the cytosol. Phosphatidate phosphatase (n-C16:1), encoded by pgpB [ECIAI39_1619]. MetaNetX MNXR102353.
- 1,2-Diacyl-sn-glycerol (dihexadec-9-enoyl, n-C16:1) + ATP => ADP + H+ + 1,2-dihexadec-9-enoyl-sn-glycerol 3-phosphate in the cytosol. Diacylglycerol kinase (n-C16:1), encoded by dgkA [ECIAI39_4463]. MetaNetX MNXR97097.
- CDP-1,2-dihexadec-9-enoylglycerol + Glycerol 3-phosphate => CMP + H+ + Phosphatidylglycerophosphate (dihexadec-9-enoyl, n-C16:1) in the cytosol. Phosphatidylglycerol synthase (n-C16:1) (EC 2.7.8.5), encoded by pgsA [ECIAI39_1143]. MetaNetX MNXR102594.
- H2O + Phosphatidylglycerophosphate (dihexadec-9-enoyl, n-C16:1) => Phosphatidylglycerol (dihexadec-9-enoyl, n-C16:1) + Phosphate in the cytosol. Phosphatidylglycerol phosphate phosphatase (n-C16:1) (EC 3.1.3.27), encoded by pgpB [ECIAI39_1619] or pgpA [ECIAI39_0258]. MetaNetX MNXR102565.
- 2 S-Adenosyl-L-methionine + Phosphatidylglycerol (dihexadec-9-enoyl, n-C16:1) => 2 S-Adenosyl-L-homocysteine + Cyclopropane phosphatidylglycerol (dihexadec-9,10-cyclo-anoyl, n-C16:0 cyclo) + 2 H+ in the cytosol. Cyclopropane fatty acid synthase (Phosphatidylglycerol, n-C16:0) (EC 2.1.1.79), encoded by cfa [ECIAI39_1395]. MetaNetX MNXR96653.
- 2-Acyl-sn-glycero-3-phosphoethanolamine (n-C16:1) + Phosphatidylglycerol (dihexadec-9-enoyl, n-C16:1) => Acyl phosphatidylglycerol (n-C16:1) + Sn-Glycero-3-phosphoethanolamine in the cytosol. Lysophospholipase L2 (acyltransferase, 2-acyl-glycerophosphoethanolamine, n-C16:1), encoded by pldB [ECIAI39_3184]. MetaNetX MNXR101173.
- 2-Acyl-sn-glycero-3-phosphoglycerol (n-C16:1) + Phosphatidylglycerol (dihexadec-9-enoyl, n-C16:1) => Acyl phosphatidylglycerol (n-C16:1) + Glycerophosphoglycerol in the cytosol. Lysophospholipase L2 (acyltransferase, 2-acyl-glycerophosphoglycerol, n-C16:1), encoded by pldB [ECIAI39_3184]. MetaNetX MNXR101180.
- CDP-1,2-dihexadec-9-enoylglycerol + L-Serine => CMP + H+ + Phosphatidylserine (dihexadec-9-enoyl, n-C16:1) in the cytosol. Phosphatidylserine syntase (n-C16:1) (EC 2.7.8.8), encoded by pssA [ECIAI39_2793]. MetaNetX MNXR103270.
- H+ + Phosphatidylserine (dihexadec-9-enoyl, n-C16:1) => CO2 + Phosphatidylethanolamine (dihexadec-9enoyl, n-C16:1) in the cytosol. Phosphatidylserine decarboxylase (n-C16:1) (EC 4.1.1.65), encoded by psd [ECIAI39_4625]. MetaNetX MNXR103233.
- 2 S-Adenosyl-L-methionine + Phosphatidylethanolamine (dihexadec-9enoyl, n-C16:1) => 2 S-Adenosyl-L-homocysteine + Cyclopropane phosphatidylethanolamine (dihexadec-9,10-cyclo-anoyl, n-C16:0 cyclo) + 2 H+ in the cytosol. Cyclopropane fatty acid synthase (Phosphatidylethanolamine, n-C16:0) (EC 2.1.1.79), encoded by cfa [ECIAI39_1395]. MetaNetX MNXR96652.
- Glycerol 3-phosphate + Octadecanoyl-phosphate (n-C18:0) => 1-octadecanoyl-sn-glycerol 3-phosphate + H+ + Phosphate in the cytosol. Acyl-phosphate:glycerol-3-phosphate acyltransferase (C18:0), encoded by plsY [ECIAI39_3555]. MetaNetX MNXR95874.
- 1-octadecanoyl-sn-glycerol 3-phosphate + Octadecanoyl-ACP (n-C18:0ACP) => Acyl carrier protein + 1,2-dioctadecanoyl-sn-glycerol 3-phosphate in the cytosol. 1-octadecanoyl-sn-glycerol 3-phosphate O-acyltransferase (n-C18:0) (EC 2.3.1.51), encoded by plsC [ECIAI39_3511]. MetaNetX MNXR95565.
- CTP + H+ + 1,2-dioctadecanoyl-sn-glycerol 3-phosphate => CDP-1,2-dioctadecanoylglycerol + Diphosphate in the cytosol. CDP-diacylglycerol synthetase (n-C18:0) (EC 2.7.7.41), encoded by cdsA [ECIAI39_0178]. MetaNetX MNXR97160.
- CDP-1,2-dioctadecanoylglycerol + H2O => CMP + 2 H+ + 1,2-dioctadecanoyl-sn-glycerol 3-phosphate in the cytosol. CDP-Diacylglycerol pyrophostatase (n-C18:0) (EC 3.6.1.26), encoded by cdh [ECIAI39_3078]. MetaNetX MNXR96506.
- H2O + 1,2-dioctadecanoyl-sn-glycerol 3-phosphate => 1,2-Diacyl-sn-glycerol (dioctadecanoyl, n-C18:0) + Phosphate in the cytosol. Phosphatidate phosphatase (n-C18:0), encoded by pgpB [ECIAI39_1619]. MetaNetX MNXR102354.
- 1,2-Diacyl-sn-glycerol (dioctadecanoyl, n-C18:0) + ATP => ADP + H+ + 1,2-dioctadecanoyl-sn-glycerol 3-phosphate in the cytosol. Diacylglycerol kinase (n-C18:0), encoded by dgkA [ECIAI39_4463]. MetaNetX MNXR97098.
- CDP-1,2-dioctadecanoylglycerol + Glycerol 3-phosphate => CMP + H+ + Phosphatidylglycerophosphate (dioctadecanoyl, n-C18:0) in the cytosol. Phosphatidylglycerol synthase (n-C18:0) (EC 2.7.8.5), encoded by pgsA [ECIAI39_1143]. MetaNetX MNXR102595.
- H2O + Phosphatidylglycerophosphate (dioctadecanoyl, n-C18:0) => Phosphatidylglycerol (dioctadecanoyl, n-C18:0) + Phosphate in the cytosol. Phosphatidylglycerol phosphate phosphatase (n-C18:0) (EC 3.1.3.27), encoded by pgpA [ECIAI39_0258] or pgpB [ECIAI39_1619]. MetaNetX MNXR102566.
- 2-Acyl-sn-glycero-3-phosphoethanolamine (n-C18:0) + Phosphatidylglycerol (dioctadecanoyl, n-C18:0) => Acyl phosphatidylglycerol (n-C18:0) + Sn-Glycero-3-phosphoethanolamine in the cytosol. Lysophospholipase L2 (acyltransferase, 2-acyl-glycerophosphoethanolamine, n-C18:0), encoded by pldB [ECIAI39_3184]. MetaNetX MNXR101174.
- 2-Acyl-sn-glycero-3-phosphoglycerol (n-C18:0) + Phosphatidylglycerol (dioctadecanoyl, n-C18:0) => Acyl phosphatidylglycerol (n-C18:0) + Glycerophosphoglycerol in the cytosol. Lysophospholipase L2 (acyltransferase, 2-acyl-glycerophosphoglycerol, n-C18:0), encoded by pldB [ECIAI39_3184]. MetaNetX MNXR101181.
- CDP-1,2-dioctadecanoylglycerol + L-Serine => CMP + H+ + Phosphatidylserine (dioctadecanoyl, n-C18:0) in the cytosol. Phosphatidylserine syntase (n-C18:0) (EC 2.7.8.8), encoded by pssA [ECIAI39_2793]. MetaNetX MNXR103271.
- H+ + Phosphatidylserine (dioctadecanoyl, n-C18:0) => CO2 + Phosphatidylethanolamine (dioctadecanoyl, n-C18:0) in the cytosol. Phosphatidylserine decarboxylase (n-C18:0) (EC 4.1.1.65), encoded by psd [ECIAI39_4625]. MetaNetX MNXR103234.
- Glycerol 3-phosphate + Octadecanoyl-ACP (n-C18:0ACP) => 1-octadecanoyl-sn-glycerol 3-phosphate + Acyl carrier protein in the cytosol. Glycerol-3-phosphate acyltransferase (C18:0) (EC 2.3.1.15), encoded by acpP [ECIAI39_2067] and plsB [ECIAI39_4462]. MetaNetX MNXR99860.
- Glycerol 3-phosphate + Cis-octadec-11-enoyl-[acyl-carrier protein] (n-C18:1) => 1-octadec-11-enoyl-sn-glycerol 3-phosphate + Acyl carrier protein in the cytosol. Glycerol-3-phosphate acyltransferase (C18:1) (EC 2.3.1.15), encoded by acpP [ECIAI39_2067] and plsB [ECIAI39_4462]. MetaNetX MNXR99862.
- Dodecanoyl-ACP (n-C12:0ACP) + Glycerol 3-phosphate => 1-dodecanoyl-sn-glycerol 3-phosphate + Acyl carrier protein in the cytosol. Glycerol-3-phosphate acyltransferase (C12:0) (EC 2.3.1.15), encoded by acpP [ECIAI39_2067] and plsB [ECIAI39_4462]. MetaNetX MNXR99854.
- Glycerol 3-phosphate + Myristoyl-ACP (n-C14:0ACP) => 1-tetradecanoyl-sn-glycerol 3-phosphate + Acyl carrier protein in the cytosol. Glycerol-3-phosphate acyltransferase (C14:0) (EC 2.3.1.15), encoded by acpP [ECIAI39_2067] and plsB [ECIAI39_4462]. MetaNetX MNXR99855.
- Glycerol 3-phosphate + Cis-tetradec-7-enoyl-[acyl-carrier protein] (n-C14:1) => 1-tetradec-7-enoyl-sn-glycerol 3-phosphate + Acyl carrier protein in the cytosol. Glycerol-3-phosphate acyltransferase (C14:1) (EC 2.3.1.15), encoded by acpP [ECIAI39_2067] and plsB [ECIAI39_4462]. MetaNetX MNXR99856.
- Glycerol 3-phosphate + Palmitoyl-ACP (n-C16:0ACP) => 1-hexadecanoyl-sn-glycerol 3-phosphate + Acyl carrier protein in the cytosol. Glycerol-3-phosphate acyltransferase (C16:0) (EC 2.3.1.15), encoded by acpP [ECIAI39_2067] and plsB [ECIAI39_4462]. MetaNetX MNXR99857.
- Glycerol 3-phosphate + Cis-hexadec-9-enoyl-[acyl-carrier protein] (n-C16:1) => 1-hexadec-9-enoyl-sn-glycerol 3-phosphate + Acyl carrier protein in the cytosol. Glycerol-3-phosphate acyltransferase (C16:1) (EC 2.3.1.15), encoded by acpP [ECIAI39_2067] and plsB [ECIAI39_4462]. MetaNetX MNXR99859.
- CDP-1,2-dioctadec-11-enoylglycerol + L-Serine => CMP + H+ + Phosphatidylserine (dioctadec-11-enoyl, n-C18:1) in the cytosol. Phosphatidylserine syntase (n-C18:1) (EC 2.7.8.8), encoded by pssA [ECIAI39_2793]. MetaNetX MNXR103272.
- H+ + Phosphatidylserine (dioctadec-11-enoyl, n-C18:1) => CO2 + Phosphatidylethanolamine (dioctadec-11-enoyl, n-C18:1) in the cytosol. Phosphatidylserine decarboxylase (n-C18:1) (EC 4.1.1.65), encoded by psd [ECIAI39_4625]. MetaNetX MNXR103235.
- 2 S-Adenosyl-L-methionine + Phosphatidylethanolamine (dioctadec-11-enoyl, n-C18:1) => 2 S-Adenosyl-L-homocysteine + Cyclopropane phosphatidylethanolamine (dioctadec-11,12-cyclo-anoyl, n-C18:0 cyclo) + 2 H+ in the cytosol. Cyclopropane fatty acid synthase (Phosphatidylethanolamine, n-C18:0) (EC 2.1.1.79), encoded by cfa [ECIAI39_1395]. MetaNetX MNXR96654.
- H+ + Myristoyl-ACP (n-C14:0ACP) + Phosphate => Acyl carrier protein + Tetradecanoyl-phosphate (n-C14:0) in the cytosol. Acyl-(acyl carrier protein):phosphate acyltransferase (C14:0), encoded by acpP [ECIAI39_2067] and plsX [ECIAI39_2071]. MetaNetX MNXR95396.
- H2O + Tetradecanoyl-phosphate (n-C14:0) => 2 H+ + Phosphate + Tetradecanoate (n-C14:0) in the cytosol. Acylphosphatase (C14:0), encoded by yccX [ECIAI39_2177]. MetaNetX MNXR95877.
- 2-Acyl-sn-glycero-3-phosphoethanolamine (n-C14:0) + ATP + Tetradecanoate (n-C14:0) => AMP + Phosphatidylethanolamine (ditetradecanoyl, n-C14:0) + Diphosphate in the cytosol. 2-acyl-glycerophospho-ethanolamine acyltransferase (n-C14:0), encoded by aas [ECIAI39_3256]. MetaNetX MNXR94758.
- 2-Acyl-sn-glycero-3-phosphoglycerol (n-C14:0) + ATP + Tetradecanoate (n-C14:0) => AMP + Phosphatidylglycerol (ditetradecanoyl, n-C14:0) + Diphosphate in the cytosol. 2-acyl-glycerophospho-glycerol acyltransferase (n-C14:0), encoded by aas [ECIAI39_3256]. MetaNetX MNXR94772.
- H+ + Phosphate + Cis-tetradec-7-enoyl-[acyl-carrier protein] (n-C14:1) => Acyl carrier protein + Tetradecanoyl-phosphate (n-C14:1) in the cytosol. Acyl-(acyl carrier protein):phosphate acyltransferase (C14:1), encoded by acpP [ECIAI39_2067] and plsX [ECIAI39_2071]. MetaNetX MNXR95397.
- H2O + Tetradecanoyl-phosphate (n-C14:1) => 2 H+ + Phosphate + Tetradecenoate (n-C14:1) in the cytosol. Acylphosphatase (C14:1), encoded by yccX [ECIAI39_2177]. MetaNetX MNXR95878.
- 2-Acyl-sn-glycero-3-phosphoethanolamine (n-C14:1) + ATP + Tetradecenoate (n-C14:1) => AMP + Phosphatidylethanolamine (ditetradec-7-enoyl, n-C14:1) + Diphosphate in the cytosol. 2-acyl-glycerophospho-ethanolamine acyltransferase (n-C14:1), encoded by aas [ECIAI39_3256]. MetaNetX MNXR94759.
- 2-Acyl-sn-glycero-3-phosphoglycerol (n-C14:1) + ATP + Tetradecenoate (n-C14:1) => AMP + Phosphatidylglycerol (ditetradec-7-enoyl, n-C14:1) + Diphosphate in the cytosol. 2-acyl-glycerophospho-glycerol acyltransferase (n-C14:1), encoded by aas [ECIAI39_3256]. MetaNetX MNXR94773.
- H+ + Palmitoyl-ACP (n-C16:0ACP) + Phosphate => Acyl carrier protein + Hexadecanoyl-phosphate (n-C16:0) in the cytosol. Acyl-(acyl carrier protein):phosphate acyltransferase (C16:0), encoded by acpP [ECIAI39_2067] and plsX [ECIAI39_2071]. MetaNetX MNXR95398.
- H2O + Hexadecanoyl-phosphate (n-C16:0) => 2 H+ + Hexadecanoate (n-C16:0) + Phosphate in the cytosol. Acylphosphatase (C16:0), encoded by yccX [ECIAI39_2177]. MetaNetX MNXR95879.
- 2-Acyl-sn-glycero-3-phosphoethanolamine (n-C16:0) + ATP + Hexadecanoate (n-C16:0) => AMP + Phosphatidylethanolamine (dihexadecanoyl, n-C16:0) + Diphosphate in the cytosol. 2-acyl-glycerophospho-ethanolamine acyltransferase (n-C16:0) (EC 2.3.1.40), encoded by aas [ECIAI39_3256]. MetaNetX MNXR94760.
- 2-Acyl-sn-glycero-3-phosphoglycerol (n-C16:0) + ATP + Hexadecanoate (n-C16:0) => AMP + Phosphatidylglycerol (dihexadecanoyl, n-C16:0) + Diphosphate in the cytosol. 2-acyl-glycerophospho-glycerol acyltransferase (n-C16:0), encoded by aas [ECIAI39_3256]. MetaNetX MNXR94774.